Pathway: 3-deoxy-D-manno-octulosonate biosynthesis
Organism: Campylobacter jejuni subsp. doylei (strain ATCC BAA-1458 / RM4099 / 269.97)

Class: Carbohydrate biosynthesis

Sub-pathway: 3-deoxy-D-manno-octulosonate from D-ribulose 5-phosphate
Step 2 of 3: 2-dehydro-3-deoxyphosphooctonate aldolase, gene kdsA (JJD26997_1574), UniProt A7H4Z3, EC 2.5.1.55
  D-arabinose 5-phosphate + phosphoenolpyruvate + H2O = 3-deoxy-alpha-D-manno-2-octulosonate-8-phosphate + phosphate [RHEA:14053]
  Location: Cytoplasm
  Evidence for the pathway: by sequence model
